Rodenticides
Mus musculus, Comparative Toxicogenomics Database, MeSH D012378

Interactions in context:
- VKORC1 protein polymorphism affects the susceptibility to Rodenticides (PMID 24781908, 27196872)
